Reaction: dodecanoyl-CoA (MNXM1092909) + FAD (MNXM1364149) = (2E)-dodecenoyl-CoA (MNXM1104661) + FADH2 (MNXM1105762) + 2 H(+) (MNXM1)
Mass and charge balanced.

The same reaction in each source database:
- BiGG: Trans-Dodec-2-enoyl-CoA + Flavin adenine dinucleotide reduced = Dodecanoyl-CoA (n-C12:0CoA) + Flavin adenine dinucleotide oxidized
- BiGG: Flavin adenine dinucleotide reduced + Trans-Dodec-2-enoyl-CoA = Flavin adenine dinucleotide oxidized + Dodecanoyl-CoA (n-C12:0CoA)
- KEGG: Lauroyl-CoA + FAD <=> 2-trans-Dodecenoyl-CoA + FADH2
- Rhea: dodecanoyl-CoA + FAD + H(+) = (2E)-dodecenoyl-CoA + FADH2
- SABIO-RK: FAD + Lauroyl-CoA = FADH2 + 2-trans-Dodecenoyl-CoA
- ModelSEED: FAD + Lauroyl-CoA = FADH2 + (2E)-Dodecenoyl-CoA
- VMH: Flavin adenine dinucleotide oxidized + Dodecanoyl-CoA (n-C12:0CoA) => Flavin adenine dinucleotide reduced + trans-Dodec-2-enoyl-CoA

Names: Lauroyl-CoA:(acceptor) 2,3-oxidoreductase; Acyl-CoA dehydrogenase (dodecanoyl-CoA); Acyl-CoA dehydrogenase (12:0); lauroyl-CoA:electron-transfer flavoprotein 2,3-oxidoreductase; R03857; R_Lauroyl_CoA_acceptor__2_3_oxidoreductase; acyl-CoA dehydrogenase (dodecanoyl-CoA); acyl-coa dehydrogenase (c12:0); R_Lauroyl_CoA__acceptor__2_3_oxidoreductase; R_R03857_x; acyl-CoA oxidase; medium-chain acyl-CoA dehydrogenase; long-chain-acyl-CoA dehydrogenase
EC numbers: 1.3.3.6 (acyl-CoA oxidase); 1.3.8.7 (medium-chain acyl-CoA dehydrogenase); 1.3.8.8 (long-chain-acyl-CoA dehydrogenase); 1.3.99.-; 1.3.99.13 (Transferred entry: 1.3.8.8); 1.3.99.3 (Transferred entry: 1.3.8.7, 1.3.8.8 and 1.3.8.9)
Source identifiers: BiGG ACOA120OR, BiGG ACOAD5f, BiGG ACOADH120_m, KEGG R03857, Rhea 31039, SABIO-RK 3607, ModelSEED rxn02720, ModelSEED rxn31441, VMH ACOAD5f, VMH HMR_3135
MetaNetX MNXR192388
